Cholesterol Regulatory Pathway
Dynamical modeling of the cholesterol regulatory pathway with Boolean networks. Gwenael Kervizic, et al. BMC Syst Biol. 2008;2:99-99. PMC2612667, Figure 4

Cholesterol Regulatory Pathway. The cholesterol biosynthesis pathway is shown on this figure starting by its precursor Acetyl-CoA. Several of the key enzymes of this pathway regulated by SREBPs are also shown. The genetic regulation initiated by the effect of cholesterol on the Insig-SREBP-SCAP complex can be seen on the top of this figure. The action of statins, widely used hypolipidemic drugs, on the HMG-CoA-Reductase enzyme is also captured in this graph. Species of the model are grouped into cellular compartments as nucleus, golgi apparatus and endoplasmic reticulum. Default cellular compartment is the cytosol. This graphical representation has been prepared with CellDesigner [,].
